PPBP: pathway-derived functional interactions
Reactome functional interaction network. Organism: Homo sapiens.

- PPBP is functionally linked, without direction, to [same complex, shared input] CXCR2, GNAI1, GNAI2, GNAI3, GNAT3, GNB1, GNG2.
- PPBP is inhibited by (-) [inhibition] GPSM1, GPSM3.